ATG12: innate immunity interactions
Curated in InnateDB. Organism: Homo sapiens.

ARG1 physically associates with ATG12 (physical association). anti tag coimmunoprecipitation, epithelial cell, embryonic kidney cell line, PMID 20562859
ATG12 physically associates with DDX58 (RIG-I) (physical association). coimmunoprecipitation, epithelial cell, embryonic kidney cell line, PMID 17709747
ATG12 physically associates with IFIH1 (MDA5) (physical association). coimmunoprecipitation, epithelial cell, embryonic kidney cell line, PMID 17709747
ATG12 physically associates with ISYNA1 (IPS-1) (physical association). coimmunoprecipitation, epithelial cell, embryonic kidney cell line, PMID 17709747